MNXR205853: reaction in the MetaNetX namespace

Reaction: PMF [side 1] + 2-methylpropanoate [side 1] = PMF [side 2] + 2-methylpropanoate [side 2]
Mass and charge balanced. Transport between compartments.
Compounds:
- PMF (MNXM01; mnx:PMF), H, charge 1, SMILES [H+]
- 2-methylpropanoate (MNXM1137660; chebi:48944), C4H7O2, charge -1, SMILES CC(C)C(=O)[O-]

The same reaction in each source database:
- VMH ISOBUTt2r: h [extracellular] + Isobutyrate, 2-Methylpropanoate [extracellular] => h [cytosol] + Isobutyrate, 2-Methylpropanoate [cytosol]
- VMH ISOBUTt2rpp: h [periplasm] + Isobutyrate, 2-Methylpropanoate [periplasm] => h [cytosol] + Isobutyrate, 2-Methylpropanoate [cytosol]
